Phenytoin (Antiarrhythmic) Action Pathway
Source: PathBank, through Pathway Commons. Organism: Homo sapiens.
The pairs below are inferred automatically from reactions and complexes. Any citations are for those, not for the pair itself.

Network:
- Each of ABCC8, ABCC9, KCNA5, KCND3, KCNE1, KCNE2, KCNH2, KCNIP2, KCNJ11, KCNJ2, KCNJ3, KCNJ4, KCNJ5, KCNJ8, KCNK1, KCNQ1 catalyses a step that precedes the step catalysed by ATP1A1, ATP1A2, ATP1A3, ATP1A4, ATP1B1, ATP1B2, ATP1B3, FXYD2 [PMID 2430951, 2477373, 2559024, 2838329, 8798450, 8918259 and 64 more]; HCN4.
- Each of ALG10B, SNTA1, SNTB1, SNTB2 catalyses a step that precedes the step catalysed by ATP1A1, ATP1A2, ATP1A3, ATP1A4, ATP1B1, ATP1B2, ATP1B3, FXYD2, HCN4.
- Each of ATP1A1, ATP1A2, ATP1A3, ATP1A4, ATP1B1, ATP1B2, ATP1B3, FXYD2 catalyses a step that precedes the step catalysed by ABCC8, ABCC9, KCNA5, KCND3, KCNE1, KCNE2, KCNH2, KCNIP2, KCNJ11, KCNJ2, KCNJ3, KCNJ4, KCNJ5, KCNJ8, KCNK1, KCNQ1 [PMID 2430951, 2477373, 2559024, 2838329, 8798450, 8918259 and 64 more]; ALG10B, SNTA1, SNTB1, SNTB2; DLG1, SCN5A, SCNN1A, SCNN1B, SCNN1D, SCNN1G [PMID 1309946, 1325650, 2430951, 2477373, 2559024, 2838329 and 51 more]; SLC8A1 [PMID 1374913, 2430951, 2477373, 2559024, 2838329, 8021246 and 12 more].
- Each of CACNA1C, CACNA2D2, CACNB1, TRPV5 catalyses a step that precedes the step catalysed by RYR2; SLC8A1 [PMID 1309948, 1374913, 2457808, 2844759, 5961668, 6218823 and 54 more].
- Each of CACNA1G, CACNA1H catalyses a step that precedes the step catalysed by RYR2, SLC8A1.
- CYP2C19 catalyses a step that precedes the step catalysed by COMT [PMID 9714305, 22285433]; CYP1A2 [PMID 9714305, 10910964, 15961252, 16790556]; CYP2E1, EPHX1.
- CYP2C9 catalyses a step that precedes the step catalysed by COMT, CYP1A2; CYP2C19 [PMID 23850985, 30500380]; CYP2E1 [PMID 8509425, 19965612, 20631419, 25200603]; EPHX1 [PMID 10729206].
- CYP3A4 catalyses a step that precedes the step catalysed by COMT.
- Each of DLG1, SCN5A, SCNN1A, SCNN1B, SCNN1D, SCNN1G catalyses a step that precedes the step catalysed by ATP1A1, ATP1A2, ATP1A3, ATP1A4, ATP1B1, ATP1B2, ATP1B3, FXYD2 [PMID 1309946, 1325650, 2430951, 2477373, 2559024, 2838329 and 51 more]; HCN4.
- HCN4 catalyses a step that precedes the step catalysed by ABCC8, ALG10B, DLG1, KCNA5, KCND3, KCNE1, KCNE2, KCNH2, KCNIP2, KCNJ2, KCNJ3, KCNJ4, KCNJ5, KCNJ8, KCNK1, KCNQ1, SCN5A, SCNN1A, SCNN1B, SCNN1D, SCNN1G, SLC8A1, SNTA1, SNTB1, SNTB2; ABCC9, KCNJ11 [PMID 9023774, 9230439, 9452476, 9831708, 10025409, 10219239 and 55 more].
- SLC8A1 catalyses a step that precedes the step catalysed by ATP1A1, ATP1A2, ATP1A3, ATP1A4, ATP1B1, ATP1B2, ATP1B3, FXYD2 [PMID 1374913, 2430951, 2477373, 2559024, 2838329, 8021246 and 12 more]; CACNA1C, CACNA2D2, CACNB1, TRPV5 [PMID 1309948, 1374913, 2457808, 2844759, 5961668, 6218823 and 54 more]; CACNA1G, CACNA1H, HCN4.
- Phenytoin catechol is consumed under control of COMT, NQO1.
- S-adenosyl-L-methionine is consumed under control of COMT [PMID 1847521].
- UDP-alpha-D-glucuronic acid is consumed under control of DNAJB11, ERP29, HSPA5, PDIA2, PDIA4, PDIA6, PPIB, SDF2L1, UGT1A1, UGT1A4, UGT1A6, UGT1A9.
- Phenytoin arene-oxide is consumed under control of CYP1A2, CYP2C19, CYP2E1, EPHX1.
- 4-hydroxyphenytoin is consumed under control of CYP2C19, CYP2C9, CYP3A4, DNAJB11, ERP29, HSPA5, PDIA2, PDIA4, PDIA6, PPIB, SDF2L1; UGT1A1, UGT1A4, UGT1A6, UGT1A9 [PMID 15855726].
- phenytoin is consumed under control of CYP2C19 [PMID 9146858, 9195021, 9333104, 9579299, 9860067, 15569425 and 5 more]; CYP2C9 [PMID 2025243, 9110362, 9860067, 10208645, 10510154, 10850388 and 18 more].
- Phenytoin dihydrodiol is used to produce Phenytoin catechol.
- Phenytoin catechol is used to produce Phenytoin methylcatechol, S-adenosyl-L-homocysteine.
- S-adenosyl-L-methionine is used to produce S-adenosyl-L-homocysteine [PMID 1528988, 1594447, 1847521, 1965190, 2001229, 2403362 and 29 more]; Phenytoin methylcatechol.
- UDP-alpha-D-glucuronic acid is used to produce 3-fluoro-N-[(2S,3S,6R)-2-(hydroxymethyl)-6-[2-(4-propan-2-yl-1-triazolyl)ethyl]-3-oxanyl]benzamide, UDP.
- Phenytoin arene-oxide is used to produce 4-hydroxyphenytoin, Phenytoin dihydrodiol.
- 4-hydroxyphenytoin is used to produce 3-fluoro-N-[(2S,3S,6R)-2-(hydroxymethyl)-6-[2-(4-propan-2-yl-1-triazolyl)ethyl]-3-oxanyl]benzamide, Phenytoin catechol, UDP.
- phenytoin is used to produce Phenytoin arene-oxide.
- COMT controls production of S-adenosyl-L-homocysteine [PMID 1847521]; Phenytoin methylcatechol.
- Each of CYP1A2, CYP2E1, EPHX1 controls production of Phenytoin dihydrodiol.
- CYP2C19 controls production of Phenytoin arene-oxide, Phenytoin catechol, Phenytoin dihydrodiol.
- CYP2C9 controls production of Phenytoin arene-oxide, Phenytoin catechol.
- Each of CYP3A4, NQO1 controls production of Phenytoin catechol.
- Each of DNAJB11, ERP29, HSPA5, PDIA2, PDIA4, PDIA6, PPIB, SDF2L1 controls production of 3-fluoro-N-[(2S,3S,6R)-2-(hydroxymethyl)-6-[2-(4-propan-2-yl-1-triazolyl)ethyl]-3-oxanyl]benzamide, UDP.
- UGT1A1 controls production of 3-fluoro-N-[(2S,3S,6R)-2-(hydroxymethyl)-6-[2-(4-propan-2-yl-1-triazolyl)ethyl]-3-oxanyl]benzamide; UDP [PMID 1339448, 3082969, 4639028, 6654901, 6796486, 8027054 and 2 more].
- UGT1A4 controls production of 3-fluoro-N-[(2S,3S,6R)-2-(hydroxymethyl)-6-[2-(4-propan-2-yl-1-triazolyl)ethyl]-3-oxanyl]benzamide; UDP [PMID 1339448, 3082969, 4639028, 6654901, 6796486, 8027054 and 5 more].
- UGT1A6 controls production of 3-fluoro-N-[(2S,3S,6R)-2-(hydroxymethyl)-6-[2-(4-propan-2-yl-1-triazolyl)ethyl]-3-oxanyl]benzamide; UDP [PMID 3705620, 8687483, 16258079, 17482904].
- UGT1A9 controls production of 3-fluoro-N-[(2S,3S,6R)-2-(hydroxymethyl)-6-[2-(4-propan-2-yl-1-triazolyl)ethyl]-3-oxanyl]benzamide; UDP [PMID 8687483, 12433823, 14570768, 15135306, 16258079].
- Phenytoin catechol reacts with S-adenosyl-L-methionine.
- UDP-alpha-D-glucuronic acid reacts with 4-hydroxyphenytoin.
- Each of ABCC8, ABCC9, KCNA5, KCND3, KCNE1, KCNE2, KCNH2, KCNIP2, KCNJ11, KCNJ2, KCNJ3, KCNJ4, KCNJ5, KCNJ8, KCNK1, KCNQ1 controls transport of the chemical potassium(1+) [PMID 9023774, 9230439, 9452476, 9831708, 10025409, 10219239 and 51 more].
- Each of ALG10B, DLG1 controls transport of the chemical potassium(1+).
- Each of ATP1A1, ATP1A2, ATP1A3, ATP1A4, ATP1B1, ATP1B2, ATP1B3 controls transport of the chemical sodium(1+) [PMID 2430951, 2477373, 2559024, 2838329, 8798450, 8918259 and 7 more]; potassium(1+) [PMID 2430951, 2477373, 2559024, 2838329, 8798450, 8833915 and 10 more].
- Each of CACNA1C, CACNA2D2 controls transport of the chemical calcium(2+) [PMID 1309948, 2457808, 2844759, 5961668, 6218823, 7641683 and 63 more].
- Each of CACNA1G, CACNA1H controls transport of the chemical calcium(2+).
- Each of CACNB1, TRPV5 controls transport of the chemical calcium(2+) [PMID 1309948, 2457808, 2844759, 5961668, 6218823, 8107964 and 49 more].
- FXYD2 controls transport of the chemical potassium(1+), sodium(1+) [PMID 2430951, 2477373, 2559024, 2838329, 8798450, 8918259 and 7 more].
- HCN4 controls transport of the chemical sodium(1+); potassium(1+) [PMID 9023774, 9230439, 9452476, 9831708, 10025409, 10219239 and 51 more].
- RYR2 controls transport of the chemical calcium(2+) [PMID 2298749, 2321095, 2536303, 7588753, 8809036, 9395096 and 10 more].
- Each of SCN5A, SCNN1A, SCNN1B, SCNN1D, SCNN1G controls transport of the chemical sodium(1+) [PMID 1309946, 1325650, 7720699, 8626462, 8987816, 9037075 and 38 more].
- SLC8A1 controls transport of the chemical calcium(2+), sodium(1+) [PMID 1374913, 8021246, 12406570, 20298697, 26421717].
- Each of SNTA1, SNTB1, SNTB2 controls transport of the chemical sodium(1+).
- Found in complexes with one another: DNAJB11, ERP29, HSPA5, PDIA2, PDIA4, PDIA6, PPIB, SDF2L1, UGT1A1.
- Found in complexes with one another: ATP1A1, ATP1A2, ATP1A3, ATP1A4, ATP1B1, ATP1B2, ATP1B3, FXYD2 [PMID 14681455, 18075585, 19542013, 21228272, 25772291, 35803952 and 1 more].
- Found in complexes with one another: ABCC8, ABCC9, KCNJ11, KCNJ8 [PMID 9182806, 9382894, 9488482, 9831708, 10194514, 14681455 and 6 more].
- Found in complexes with one another: SCN5A, SNTA1, SNTB1, SNTB2 [PMID 14681455, 19899002, 29068540].
- Found in complexes with one another: ALG10B, KCNE2, KCNH2 [PMID 10219239, 14681455].
- Found in complexes with one another: CACNA1C, CACNA2D2, CACNB1.
- Found in complexes with one another: CACNA1G, CACNA1H.
- Found in complexes with one another: DLG1, KCNA5.
- Found in complexes with one another: KCND3, KCNIP2.
- Found in complexes with one another: KCNE1, KCNQ1 [PMID 12623297, 14681455, 20974964, 25037568].
- Found in complexes with one another: KCNJ2, KCNJ4.
- Found in complexes with one another: KCNJ3, KCNJ5 [PMID 9478984, 9765280, 14681455].
- Found in complexes with one another: TPM1, TPM2.

Genes (65): ABCC8, ABCC9, ALG10B, ATP1A1, ATP1A2, ATP1A3, ATP1A4, ATP1B1, ATP1B2, ATP1B3, CACNA1C, CACNA1G, CACNA1H, CACNA2D2, CACNB1, COMT, CYP1A2, CYP2C19, CYP2C9, CYP2E1, CYP3A4, DLG1, DNAJB11, EPHX1, ERP29, FXYD2, HCN4, HSPA5, KCNA5, KCND3, KCNE1, KCNE2, KCNH2, KCNIP2, KCNJ11, KCNJ2, KCNJ3, KCNJ4, KCNJ5, KCNJ8, KCNK1, KCNQ1, NQO1, PDIA2, PDIA4, PDIA6, PPIB, RYR2, SCN5A, SCNN1A, SCNN1B, SCNN1D, SCNN1G, SDF2L1, SLC8A1, SNTA1, SNTB1, SNTB2, TPM1, TPM2, TRPV5, UGT1A1, UGT1A4, UGT1A6, UGT1A9
Small molecules (14): 3-fluoro-N-[(2S,3S,6R)-2-(hydroxymethyl)-6-[2-(4-propan-2-yl-1-triazolyl)ethyl]-3-oxanyl]benzamide; 4-hydroxyphenytoin; Phenytoin arene-oxide; Phenytoin catechol; Phenytoin dihydrodiol; Phenytoin methylcatechol; S-adenosyl-L-homocysteine; S-adenosyl-L-methionine; UDP; UDP-alpha-D-glucuronic acid; calcium(2+); phenytoin; potassium(1+); sodium(1+)